Data on one enzyme class from the literature (BRENDA) (part 6 of 6)
Reaction: 2 R'-SH +
Substrates and products in Populus trichocarpa: thioredoxin + H2O2 -> thioredoxin disulfide + 2 H2O (peroxiredoxin Cys51 and glutaredoxin Cys27 are involved in the catalytic mechanism. The enzyme also accepts glutaredoxin as electron donor) [Rouhier 2002]
Variants in Populus trichocarpa: C51A (mutation abolishes catalysis) [Rouhier 2002]; C76A (mutant enzyme retains about 25% of the wild type peroxiredoxin activity) [Rouhier 2002]; V152C (the mutant enzyme is inactive with glutaredoxin as a proton donor, it is catalytically active with thioredoxin) [Rouhier 2002]
Substrates and products in Vibrio vulnificus MO6-24/O: H2O2 + NADPH + H+ -> 2 H2O + 2 NADP+ (isoform Prx2 is able to reduce H2O2 in vitro in the presence of thioredoxin A/thioredoxin reductase as electron donors) [Bang 2012]; H2O2 + reduced thioredoxin A -> 2 H2O + oxidized thioredoxin A [Bang 2012]; alkyl hydroperoxidase subunit F is not able to reduce oxidized isoform Prx2 to reactivate its peroxidase activity [Bang 2012]
Function in Echinococcus granulosus: physiological function (Echinococcus granulosus infection and excretory-secretory products, including thioredoxin peroxidase, can induce peritoneal macrophage recruitment and alternative activation, at least in part, via the PI3K/AKT/mTOR pathway thioredoxin peroxidase-induced alternatively activated macrophages might play a key role in the resolution of inflammation and thereby favour the establishment of hydatid cysts in the host) [Wang 2019]
Source tissue in Echinococcus granulosus: larva [Wang 2019]
Crystal structure in Shigella flexneri: crystallized using the vapour-diffusion method. The crystal grows in a condition consisting of 1.8 mol/l tri-ammonium citrate, pH 7.0 using 1 g/l protein solution at 16°C. A complete data set is collected from a crystal to 2.75 A resolution. The crystal belonged to space group P2(1)2(1)2(1), with unit-cell parameters a = 35.80 A, b = 50.63 A, c = 88.52 A, alpha = beta = gamma = 90°. One molecule is found in the asymmetric unit [Liu 2017]
Cloning in Taenia multiceps: expression in a procaryotic system [Liu 2019]
Substrates and products in Pyrococcus horikoshii OT-3: cumene hydroperoxide + dithiothreitol -> 2-phenylpropan-2-ol + oxidized dithiothreitol [Kawakami 2004]; H2O2 + dithiothreitol -> H2O + oxidized dithiothreitol [Kawakami 2004]
Localisation in Opisthorchis felineus: extracellular (secreted thioredoxin peroxidase protein is accumulated in the worm incubation medium under conditions of oxidative stress and in bile duct cells of hamsters with chronic opisthorchiasis) [Petrenko 2017]
Substrates and products in Saccharolobus solfataricus P2: H2O2 + reduced dithiothreitol -> H2O + oxidized dithiothreitol [Limauro 2010]
Substrates and products in Aeropyrum pernix DSM 11879: 2 thioredoxin + H2O2 -> thioredoxin disulfide + 2 H2O [Jeon S.J.; Ishikawa 2003]

Enzyme: EC 1.11.1.24: thioredoxin-dependent peroxiredoxin.
Protein in Populus trichocarpa: A9PCL4 [Rouhier 2002]
Protein in Vibrio vulnificus MO6-24/O: A0A087JKY6, A0A1W6MAW2 [Bang 2012]
Protein in Echinococcus granulosus: TPX (Q8T6C4) [Wang 2019]
Names used in Echinococcus granulosus: EgTPx [Wang 2019]
Protein in Shigella flexneri: bcp (P0AE55) [Liu 2017]
Names used in Shigella flexneri: SF2523 [Liu 2017]; thioredoxin-dependent thiol peroxidase [Liu 2017]
Protein in Taenia multiceps: TPx (E9P5B2) [Liu 2019]
Names used in Taenia multiceps: thioredoxin peroxidase [Liu 2019]; Tpx [Liu 2019]
Protein in Pyrococcus horikoshii OT-3: ahpC (O58966) [Kawakami 2004]
Protein in Opisthorchis felineus: studied in [Petrenko 2017]
Names used in Opisthorchis felineus: Tpx [Petrenko 2017]
Protein in Saccharolobus solfataricus P2: bcp-4 (Q97VL0) [Limauro 2010]
Protein in Aeropyrum pernix DSM 11879: APE_2278 (Q9Y9L0) [Nakamura 2005, Jeon S.J.; Ishikawa 2003, Nakamura 2008]
Protein in Staphylococcus aureus NCTC 8325: tpx (Q2FXL3) [Bhattacharyya 2009]
Protein in Plasmodium vivax Sal-1: studied in [Qiu 2012]
Protein in Thermotoga maritima DSM 3109: TM_0807 (Q9WZR4) [Anusevicius 2012, Lakhal 2011]
Protein in Toxoplasma gondii RH: studied in [Mastud 2019]
Protein in Corynebacterium glutamicum ATCC 13032: Cgl2489 (Q8NMS6) [Su 2018]

References:
[Bhattacharyya 2009] Bhattacharyya, S.; Dutta, D.; Ghosh, A.K.; Das, A.K. Cloning, overexpression, purification, crystallization and preliminary X-ray diffraction analysis of an atypical two-cysteine peroxiredoxin (SAOUHSC_01822) from Staphylococcus aureus NCTC 8325 (2009), Acta Crystallogr. Sect. F, 65, 1113-1115.
[Limauro 2010] Limauro, D.; D'Ambrosio, K.; Langella, E.; de Simone, G.; Galdi, I.; Pedone, C.; Pedone, E.; Bartolucci, S. Exploring the catalytic mechanism of the first dimeric Bcp: Functional, structural and docking analyses of Bcp4 from Sulfolobus solfataricus (2010), Biochimie, 92, 1435-1444.
[Qiu 2012] Qiu, W.; Dong, A.; Pizarro, J.C.; Botchkarsev, A.; Min, J.; Wernimont, A.K.; Hills, T.; Hui, R.; Artz, J.D. Crystal structures from the Plasmodium peroxiredoxins: new insights into oligomerization and product binding (2012), BMC Struct. Biol., 12, 002.
[Bang 2012] Bang, Y.J.; Oh, M.H.; Choi, S.H. Distinct characteristics of two 2-Cys peroxiredoxins of Vibrio vulnificus suggesting differential roles in detoxifying oxidative stress (2012), J. Biol. Chem., 287, 42516-42524.
[Nakamura 2005] Nakamura, T.; Matsumura, H.; Inoue, T.; Kai, Y.; Uegaki, K.; Hagihara, Y.; Ataka, M.; Ishikawa, K. Crystallization and preliminary X-ray diffraction analysis of thioredoxin peroxidase from the aerobic hyperthermophilic archaeon Aeropyrum pernix K1 (2005), Acta Crystallogr. Sect. F, 61, 323-325.
[Jeon S.J.; Ishikawa 2003] Jeon S.J.; Ishikawa, K. Characterization of novel hexadecameric thioredoxin peroxidase from Aeropyrum pernix K1 (2003), J. Biol. Chem., 278, 24174-24180.
[Nakamura 2008] Nakamura, T.; Yamamoto, T.; Abe, M.; Matsumura, H.; Hagihara, Y.; Goto, T.; Yamaguchi, T.; Inoue, T. Oxidation of archaeal peroxiredoxin involves a hypervalent sulfur intermediate (2008), Proc. Natl. Acad. Sci. USA, 105, 6238-6242.
[Kawakami 2004] Kawakami, R.; Sakuraba, H.; Kamohara, S.; Goda, S.; Kawarabayasi, Y.; Ohshima, T. Oxidative stress response in an anaerobic hyperthermophilic archaeon Presence of a functional peroxiredoxin in Pyrococcus horikoshii (2004), J. Biochem., 136, 541-547 .
[Anusevicius 2012] Anusevicius, A.; Miseviciene, L.; Sarlauskas, J.; Rouhier, N.; Jacquot, J.; Cenas, N. Quinone- and nitroreductase reactions of Thermotoga maritima peroxiredoxin-nitroreductase hybrid enzyme (2012), Arch. Biochem. Biophys., 528, 50-56 .
[Lakhal 2011] Lakhal, R.; Auria, R.; Davidson, S.; Ollivier, B.; Durand, M.; Dolla, A.; Hamdi, M.; Combet-Blanc, Y. Oxygen uptake rates in the hyperthermophilic anaerobe Thermotoga maritima grown in a bioreactor under controlled oxygen exposure Clues to its defence strategy against oxidative stress (2011), Arch. Microbiol., 193, 429-438 .
[Rouhier 2002] Rouhier, N.; Gelhaye, E.; Jacquot, J.P. Glutaredoxin-dependent peroxiredoxin from poplar protein-protein interaction and catalytic mechanism (2002), J. Biol. Chem., 277, 13609-13614 .
[Petrenko 2017] Petrenko, V.A.; Pakharukova, M.Y.; Kovner, A.V.; Lvova, M.N.; Lyakhovich, V.V.; Mordvinov, V.A. Secretion of thioredoxin peroxidase protein of cat liver fluke Opisthorchis felineus during modeling of experimental Opisthorchiasis (2017), Bull. Exp. Biol. Med., 162, 773-776 .
[Wang 2019] Wang, H.; Zhang, C.S.; Fang, B.B.; Li, Z.D.; Li, L.; Bi, X.J.; Li, W.D.; Zhang, N.; Lin, R.Y.; Wen, H. Thioredoxin peroxidase secreted by Echinococcus granulosus (sensu stricto) promotes the alternative activation of macrophages via PI3K/AKT/mTOR pathway (2019), Parasit. Vectors, 12, 542 .
[Mastud 2019] Mastud, P.; Patankar, S. An ambiguous N-terminus drives the dual targeting of an antioxidant protein Thioredoxin peroxidase (TgTPx1/2) to endosymbiotic organelles in Toxoplasma gondii (2019), PeerJ, 7, e7215 .
[Su 2018] Su, T.; Si, M.; Zhao, Y.; Liu, Y.; Yao, S.; Che, C.; Chen, C. A thioredoxin-dependent peroxiredoxin Q from Corynebacterium glutamicum plays an important role in defense against oxidative stress (2018), PLoS ONE, 13, e0192674 .
[Liu 2017] Liu, Y.; Lu, F.; Guo, G.; Feng, D.; Zhang, B.; Gao, W.; Bi, R. Crystallization and preliminary crystallographic analysis of thioredoxin-dependent thiol peroxidase (SF2523) from Shigella flexneri 2a str. 301 (2017), Prog. Biochem. Biophys., 44, 253-258 .
[Liu 2019] Liu, Y.; Yang, Y.; Xu, J.; Dong, X.; Gu, X.; Xie, Y.; Lai, W.; Jing, B.; Peng, X.; Yang, G. Expression and serodiagnostic potential of antigen B and thioredoxin peroxidase from Taenia multiceps (2019), Vet. Parasitol., 272, 58-63 .